Organism: Mus musculus
Source: PhosphoSitePlus kinase-substrate dataset
Notation: residue and position, then seven residues on each side, with modifiable residues in lower case

Substrates (1):
- Map3k5 (mitogen-activated protein kinase kinase kinase 5): T845 GINPCtEtFTGtLQY in Pkinase (in vivo, human kinase)

Kinase: Map3k6 (mitogen-activated protein kinase kinase kinase 6)
